Chemical structure of OHyW in tRNAPhe and its biosynthetic pathway
Expanding Role of the Jumonji C Domain as an RNA Hydroxylase. Akiko Noma, et al. J Biol Chem. 2010 Nov 5;285(45):34503-34507. PMC2966065, F1

Chemical structure of OHyW in tRNAPhe and its biosynthetic pathway. A, chemical structures of yW (left) and OHyW (right). The exact name of OHyW is α-(carboxyamino)-β-hydroxy-4,9-dihydro-4,6-dimethyl-9-oxo-1H-imidazo [1,2-a]purine-7-butyric acid dimethyl ester. Atoms in the tricyclic ring and side chain are numbered in blue. B, secondary structure of human cytoplasmic tRNAPhe with modified nucleosides as follows: hydroxywybutosine (OHyW), 2′-O-methylguanosine (Gm), 2′-O-methylcytidine (Cm), pseudouridine (Ψ), 5-methylcytidine (m5C), 7-methylguanosine (m7G), 2-methylguanosine (m2G), N2,N2-dimethylguanosine (m22G), dihydrouridine (D), 1-methyladenosine (m1A), and 5-methyluridine (m5U). Peroxywybutosine (o2yW), which has been identified in mammalian tRNAPhe (, ), was not present in our preparation, similar to a previous report (). C, biosynthetic pathway of OHyW. Chemical structures of intermediates from yW-86 to OHyW are illustrated. Additional groups at each step are shown in blue. The hydroxyl group at β-carbon is shown in red. TYW5 hydroxylates yW-72 to produce OHyW-72 utilizing 2-OG, O2 and Fe(II) as substrates.

Possible Homo sapiens genes, matched automatically to the figure's text: GC, TYW3, TYW5, TYW1
